EC 3.5.2.1: barbiturase (BRENDA)
Reaction: Barbiturate + H2O = 3-oxo-3-ureidopropanoate
Class: Hydrolases > Acting on carbon-nitrogen bonds, other than peptide bonds > In cyclic amides
KEGG pathways: Pyrimidine metabolism
MetaCyc pathways: uracil degradation II (oxidative)

Patel, B.N.; West, T.P. Oxidative catabolism of uracil by Enterobacter aerogenes (1987), FEMS Microbiol. Lett., 40, 33-36.
Organisms: Klebsiella aerogenes
Natural substrates and products: barbiturate + H2O -> ? (induced by uracil, enzyme is involved in the oxidative catabolism of uracil)
Substrates and products: barbiturate + 2 H2O -> malonate + urea

Hayaishi, O.; Kornberg, A. Metabolism of cytosine, thymine, uracil, and barbituric acid by bacterial enzymes (1952), J. Biol. Chem., 197, 717-732.
Organisms: Mycobacterium sp.
Substrates and products: barbiturate + 2 H2O -> malonate + urea
KM: 3.37 mM for Barbiturate
pH optimum: 8-9
pH range: 7.5-9.5 (pH 7.5: about 70% of maximal activity, pH 9.5: about 45% of maximal activity)

Soong, C.L.; Ogawa, J.; Sakuradani, E.; Shimizu, S. Barbiturase, a novel zinc-containing amidohydrolase involved in oxidative pyrimidine metabolism (2002), J. Biol. Chem., 277, 7051-7058.
Organisms: Rhodococcus erythropolis
Protein: bar (Q8RSQ2)
Substrates and products: barbiturate + H2O -> ureidomalonic acid (strict specificity); ureidomalonic acid -> barbiturate + H2O
Metals and ions: Zn2+ (4.4 mol per mol of enzyme)
Inhibitors (-): 2,2'-dipyridyl (2 mM, 30% inhibition); 5,5'-dithio-bis-(2-nitrobenzoic acid) (2 mM, 50% inhibition); 8-hydroxyquinoline (2 mM, 60% inhibition); alloxan (competitive); Cd2+ (2 mM, 60% inhibition); Co2+ (2 mM, 50% inhibition); Cu2+ (2 mM, complete inhibition); cyanuric acid (competitive); dihydro-L-orotate (competitive); diisopropyl phosphofluoridate (2 mM, 90% inhibition); EDTA (2 mM, 30% inhibition); Hg2+ (2 mM, complete inhibition); N-bromosuccinimide (2 mM, 60% inhibition); N-ethylmaleimide (2 mM, complete inhibition); Ni2+ (2 mM, 80% inhibition); o-phenanthroline (2 mM, 80% inhibition); p-chloromercuribenzoate (2 mM, complete inhibition)
Ki: 0.42 mM for cyanuric acid (pH 8.0, 30°C); 1.7 mM for alloxan (pH 8.0, 30°C); 4.5 mM for dihydro-L-orotate (pH 8.0, 30°C)
KM: 1 mM for Barbiturate (pH 8.0, 30°C)
Subunits: homotetramer (4 * 45000, SDS-PAGE); partial amino acid sequence analysis
Molecular weight: 45000 Da (4 * 45000, SDS-PAGE); 172000 Da (gel filtration)
pH optimum: 8 (loss of activity above)
Thermal stability: 55 °C (30 min, complete loss of activity)
Storage: 4°C, 10% (v/v) ethylene glykol, stable up to 3 months; 4°C, cell-free extract, loss of 70% of activity during 2 weeks

Seffernick, J.L.; Wackett, L.P. Ancient evolution and recent evolution converge for the biodegradation of cyanuric acid and related triazines (2016), Appl. Environ. Microbiol., 82, 1638-1645 .
Organisms: Actinobacteria
Natural substrates and products: barbiturate + H2O -> 3-oxo-3-ureidopropanoate
Function: evolution (the enzyme belongs to a protein family that consists of only cyanuric acid hydrolase (CAH) and barbiturase. CAH and barbiturase enzymes act on structurally analogous 6-membered ring substrates, yet each enzyme is specific and does not react with the other's substrate. While most organisms utilize a reductive pyrimidine degradation pathway, some actinobacteria use barbiturase in an oxidative catabolic pathway. Unlike barbiturase, cyanuric acid hydrolases are more broadly distributed throughout bacteria and fungi. The CAH/barbiturase family includes 169 different sequences of Actinobacteria, phylogenetic analysis and tree, overview); metabolism (barbiturase participating in pyrimidine catabolism by some actinobacterial species. Barbiturase catalyzes the second step in the oxidative pyrimidine degradation pathway)